Nielsen1998_Glycolysis (BioModels BIOMD0000000042)

Organism: Saccharomyces cerevisiae
Publication: PMID 17029704
Annotated as: GO:0006096, KEGG sce00010, Reactome REACT_1383

Reference: Nielsen et al; Biophys. Chem. (1998) 72:49-62
The reaction looks like this:
reaction_1: GLC + ATP -> F6P + ADP;
reaction_2: F6P + ATP -> FBP + ADP;
reaction_3: FBP => 2 * GAP;
reaction_4: GAP + NAD -> DPG + NADH;
reaction_5: DPG + ADP => PEP + ATP;
reaction_6: PEP + ADP -> PYR + ATP;
reaction_7: PYR -> ACA;
reaction_8: ACA + NADH => EtOH + NAD;
reaction_9: AMP + ATP => 2 * ADP;
reaction_10: F6P -> P;
flow reactor:
flow = 1.1e-2 reactorvolume/s
inflow concentrations:
ATP = 3.5 mM
ADP = 1.1 mM
NADH = 0.24 mM
NAD = 4.0 mM
GLC = 50 mM
specific flow rates (in reactorvolume/seconds):
flow = 1.1e-2 : periodic oscillations
flow = 8.25e-3 : complex periodic oscillations
flow = 8.154e-3 : complex periodic oscillations
flow = 1e-3 : harmonic periodic oscillations
V4 = 10 mM/s instead of 20 in the paper, in order to reproduce the figures.
we can reproduce the results from the paper only If we interpret the *seconds* for the constants from table 2 as *minutes* (to correspond to the flow units in figure 9)
Initial amounts are taken from a version of the model on JWS Online because table 3 of the paper contains only the input flows for the reactor and no initial conditions for the various species.

Compartments: compartment (size 1) GO:0005737

Species
- ATP: initial 4.49064; CHEBI:15422; KEGG C00002
- ADP: initial 0.108367; CHEBI:16761; KEGG C00008
- AMP: initial 0.00261149; CHEBI:16027; KEGG C00020
- GLC: initial 0.0112817; CHEBI:17234; KEGG C00293
- F6P: initial 0.65939; CHEBI:20935; KEGG C05345
- FBP: initial 0.00770135; CHEBI:16905; KEGG C05378
- GAP: initial 0.00190919; CHEBI:29052; KEGG C00118
- NAD: initial 3.62057; CHEBI:15846; KEGG C00003
- NADH: initial 0.616118; CHEBI:16908; KEGG C00004
- DPG: initial 0.299109; CHEBI:16001; KEGG C00236
- PEP: initial 0.0021125; CHEBI:18021; KEGG C00074
- PYR: initial 0.00422702; CHEBI:15361; KEGG C00022
- ACA: initial 0.0738334; CHEBI:15343; KEGG C00084
- EtOH: initial 0.33981; CHEBI:16236; KEGG C00469
- P: initial 0

Reactions
1. ATPflow: (nothing) => ATP
   rate = compartment * (3.5 - ATP) * flow
   GO:0006754
2. ADPflow: (nothing) => ADP
   rate = compartment * (1.1 - ADP) * flow
   GO:0006172
3. NADHflow: (nothing) => NADH
   rate = compartment * (0.24 - NADH) * flow
   GO:0006735
4. NADflow: (nothing) => NAD
   rate = compartment * (4 - NAD) * flow
   GO:0009435
5. GLCflow: (nothing) => GLC
   rate = compartment * (50 - GLC) * flow
   GO:0046323
6. F6Pflow: F6P => (nothing)
   rate = compartment * F6P * flow
   GO:0006002
7. FBPflow: FBP => (nothing)
   rate = compartment * FBP * flow
   GO:0030388
8. GAPflow: GAP => (nothing)
   rate = compartment * GAP * flow
   GO:0019683
9. DPGflow: DPG => (nothing)
   rate = compartment * DPG * flow
10. PEPflow: PEP => (nothing)
   rate = compartment * PEP * flow
11. PYRflow: PYR => (nothing)
   rate = compartment * PYR * flow
   GO:0042867
12. ACAflow: ACA => (nothing)
   rate = compartment * ACA * flow
   GO:0046187
13. EtOHflow: EtOH => (nothing)
   rate = compartment * EtOH * flow
   GO:0006068
14. AMPflow: AMP => (nothing)
   rate = compartment * AMP * flow
   GO:0006196
15. Pflow: P => (nothing)
   rate = compartment * P * flow
16. reaction_1: GLC + ATP => F6P + ADP
   rate = compartment * V1 * ATP * GLC / ((K1GLC + GLC) * (K1ATP + ATP))
   EC 5.3.1.9, EC 2.7.1.2, KEGG R00299, KEGG R00771, Reactome REACT_1164
17. reaction_2: F6P + ATP => FBP + ADP
   modifier: AMP (raises the rate)
   rate = compartment * V2 * ATP * F6P^2 / ((K2 * (1 + k2 * (ATP / AMP)^2) + F6P^2) * (K2ATP + ATP))
   EC 2.7.1.11, KEGG R00756, Reactome REACT_1840
18. reaction_3: FBP <=> 2 GAP
   rate = compartment * (k3f * FBP - k3b * GAP^2)
   KEGG R01015, KEGG R01070, EC 4.1.2.13, EC 5.3.1.1, Reactome REACT_1693
19. reaction_4: GAP + NAD => DPG + NADH
   rate = compartment * V4 * NAD * GAP / ((K4GAP + GAP) * (K4NAD + NAD))
   EC 1.2.1.12, KEGG R01061, Reactome REACT_587
20. reaction_5: DPG + ADP <=> PEP + ATP
   rate = compartment * (k5f * DPG * ADP - k5b * PEP * ATP)
   KEGG R01518, KEGG R01512, KEGG R00658, EC 2.7.2.3, EC 5.4.2.1, EC 4.2.1.11, Reactome REACT_1771, Reactome REACT_1400
21. reaction_6: PEP + ADP => PYR + ATP
   rate = compartment * V6 * ADP * PEP / ((K6PEP + PEP) * (K6ADP + ADP))
   EC 2.7.1.40, KEGG R00200, Reactome REACT_1911
22. reaction_7: PYR => ACA
   rate = compartment * V7 * PYR / (K7PYR + PYR)
   EC 4.1.1.1, KEGG R00224
23. reaction_8: ACA + NADH <=> EtOH + NAD
   rate = compartment * (k8f * NADH * ACA - k8b * NAD * EtOH)
   EC 1.1.1.71, KEGG R00754, Reactome REACT_799
24. reaction_9: AMP + ATP <=> 2 ADP
   rate = compartment * (k9f * AMP * ATP - k9b * ADP^2)
   EC 2.7.4.3, KEGG R00127
25. reaction_10: F6P => P
   rate = compartment * k10 * F6P
   GO:0006001, Reactome REACT_1571

Parameters
V1 = 0.5; K1GLC = 0.1; K1ATP = 0.063; V2 = 1.5; K2 = 0.0016; k2 = 0.017; K2ATP = 0.01; k3f = 1; k3b = 50; V4 = 10; K4GAP = 1; K4NAD = 1
k5f = 1; k5b = 0.5; V6 = 10; K6PEP = 0.2; K6ADP = 0.3; V7 = 2; K7PYR = 0.3; k8f = 1; k8b = 0.000143; k9f = 10; k9b = 10; k10 = 0.05
flow = 0.011